SLC22A16 (Homo sapiens): relations recorded in Comparative Toxicogenomics Database
Gene-to-gene relations here were derived automatically, often by joining two papers through a shared chemical. They need not mean that one gene acts on the other.

SLC22A16 catalyses a step that follows the step catalysed by ABCB1 [PMID 15861398, 15963465]; ABCG2 [PMID 15963465, 19232821]; AKR1B1 [PMID 15963465, 37257577]; SLC22A4 [PMID 15963465, 37453608]; SLC22A5 [PMID 15963465, 37453608]; SLC29A4 [PMID 15963465, 37453608]; SLC9A1 [PMID 15963465].
SLC22A16 changes the state of KCNA1 [PMID 15963465, 25792741]; KCNMA1 [PMID 15963465, 21413024]; KCNMB1 [PMID 15963465, 21413024].
SLC22A16 is affected by 1-methylnicotinamide [PMID 15963465]; 2-palmitoylglycerol [PMID 37199045]; CGP 52608 [PMID 28238834]; S-(1,2-dichlorovinyl)-L-cysteine [PMID 35811015]; benzo[a]pyrene [PMID 20064835, 27901495]; daunorubicin [PMID 15963465]; dopamine [PMID 15963465]; entinostat [PMID 27188386]; folic acid [PMID 21867686]; guanidine [PMID 15963465]; hydralazine [PMID 17183730]; lidocaine [PMID 15963465]; lipopolysaccharide [PMID 35811015]; procainamide [PMID 15963465]; serotonin [PMID 15963465]; tetraethylammonium; valproic acid [PMID 17183730]; vanadyl sulfate [PMID 16330358].
SLC22A16 is in a complex with RORA.